# APC;SLC;SLC38
Organism: Homo sapiens
Source: Surfaceome, subclasses

Members (8):
- SLC38A1, SLC38A11, SLC38A2, SLC38A4, SLC38A5, SLC38A8, SLC38A9, TMEM104